Curated chemical-gene interactions, Comparative Toxicogenomics Database
Organism: Homo sapiens

The compound results in decreased activity of protein:
- ACHE, MAOB (PMID 31271801)

The compound results in decreased expression of mRNA:
- BAX, RPTOR (PMID 37939893)

The compound results in increased expression of mRNA:
- MAP1LC3B (PMID 37939893)

The compound results in increased lipidation of protein:
- MAP1LC3B (PMID 37939893)

The compound results in decreased phosphorylation of protein:
- RPS6KB1 (PMID 37939893)

The compound results in decreased export of protein:
- VEGFA (PMID 37939893)

Interactions in context:
- [the compound co-treated with Chloroquine] results in increased lipidation of MAP1LC3B protein (PMID 37939893)

Effects on cell and tissue processes:
- the compound results in decreased cell population proliferation, in MCF-7 Cells (PMID 37939893)
- the compound results in decreased cell population proliferation, in Breast, Cell Line, Tumor (PMID 37939893)
- the compound affects cellular metabolic process, in Breast, Cell Line, Transformed (PMID 37939893)
- the compound results in decreased cellular metabolic process, in MCF-7 Cells (PMID 37939893)
- the compound results in decreased cellular metabolic process, in Breast, Cell Line, Tumor (PMID 37939893)

Compound: 4-nitrochalcone (MeSH C000717552)
